mRNA capping enzyme complex
Organism: Saccharomyces cerevisiae S288C
Complex Portal accession: CPX-580
Also called: mRNA guanylyltransferase complex; Cet1-Ceg1 (triphosphatase-guanylyltransferase) complex; CET1-MCE1 complex
Assembly: Heterotetramer

Catalyzes the first step in mRNA cap formation. Consists of two subunits: an RNA 5'-triphosphatase (RTPase) and GTP:mRNA guanylyltransferase (GTase). The GTase subunit (CEG1) binds to the phosphorylated carboxyl-terminal domain of the largest subunit (CTD-P) of RNA polymerase II, coupling capping with transcription. CEG1 bound to the CTD-P is inactive unless allosterically activated by interaction with the RTPase subunit (CET1). CET1 removes the gamma-phosphate from the 5' end of the RNA substrate to leave a diphosphate end. CEG1 subsequently transfers the GMP moiety of GTP to the 5' end of RNA via an enzyme-GMP covalent reaction intermediate to form the structure GpppN1-.mRNA.

Properties: 3D studies suggest a a four-subunit organization where a CET1 homodimer associates with two CEG1 molecules however a functional capping apparatus may also contain only one copy of CEG1.

Gene Ontology: mRNA capping enzyme complex (GO:0031533); mRNA guanylyltransferase activity (GO:0004484); 7-methylguanosine mRNA capping (GO:0006370); GTP binding (GO:0005525); carbamoyl-phosphate synthase (glutamine-hydrolyzing) activity (GO:0004088)

Components:
CET1 (mRNA-capping enzyme subunit beta, UniProt O13297), 2 copies
CEG1 (mRNA-capping enzyme subunit alpha, UniProt Q01159), 2 copies

EC: 3.6.1.74, 2.7.7.50
Rhea reactions: RHEA:67004, RHEA:67012
PDB structures: 3KYH
Evidence: physical interaction evidence used in manual assertion (ECO:0000353); intact:EBI-1248636
References: PMID 15718140